Pathway figure: Schematic diagram representing the steps involved in down regulation of the cancer survivor proteins including RhoC upon miR-138 over expression in HNSCC
Paper: Down regulation of RhoC by microRNA-138 results in de-activation of FAK, Src and Erk1/2 signaling pathway in head and neck squamous cell carcinoma. Mozaffarul Islam, et al. Oral Oncol. ;50(5):448-456. PMC4296979, Figure 7
Text mining of the figure suggests these Homo sapiens genes: MAPK3, SRC, MAPK1, PTK2, RHOC
